curcumin 4'-O-beta-D-gentiobioside (cpd24640) in ModelSEED biochemistry

formula C33H40O16, charge 0, mass 692.0; SMILES COc1cc(/C=C/C(O)=C/C(=O)/C=C/c2ccc(O[C@@H]3O[C@H](CO[C@@H]4O[C@H](CO)[C@@H](O)[C@H](O)[C@H]4O)[C@@H](O)[C@H](O)[C@H]3O)c(OC)c2)ccc1O; InChIKey IHJHVEOMJHXPKL-ORWZVCRDSA-N

MetaCyc CPD-6624

Formed in:
- Curcumin monoglucoside + UDP-GLUCOSE <=> UDP + H+ + curcumin 4'-O-beta-D-gentiobioside (rxn24232, EC 2.4.1.-)
- UDP-glucose + Curcumin monoglucoside <=> UDP + H+ + curcumin 4'-O-beta-D-gentiobioside (rxn37277, EC 2.4.1.-)
Consumed in:
- curcumin 4'-O-beta-D-gentiobioside + UDP-GLUCOSE => UDP + H+ + curcumin 4'-O-beta-D-gentiobiosyl 4''-O-beta-D-glucoside (rxn24236, EC 2.4.1.-)
- UDP-glucose + curcumin 4'-O-beta-D-gentiobioside => UDP + H+ + curcumin 4'-O-beta-D-gentiobiosyl 4''-O-beta-D-glucoside (rxn37279, EC 2.4.1.-)
- UDP-glucose + curcumin 4'-O-beta-D-gentiobioside <=> UDP + H+ + curcumin 4'-O-beta-D-gentiotrioside (rxn43412)